Escherichia_coli_MG1655_HMOs (BioModels MODEL2405300001): Cysteine and methionine metabolism
Organism: Escherichia coli
26 reactions and 32 genes.
The model assigns no subsystems; reactions are grouped by the KEGG pathway of their KEGG reaction, so a group may be only a fragment of its pathway.

- L-Aspartate + ATP <=> 4-Phospho-L-aspartate + ADP in the cytosol. Aspartate kinase (EC 2.7.2.4), encoded by NP_414543.1 or NP_418375.1 or NP_418448.1. Rhea 23776, 23777; KEGG R00480; MetaNetX MNXR96085.
- L-Aspartate 4-semialdehyde + NADP+ + Phosphate <=> 4-Phospho-L-aspartate + H+ + NADPH in the cytosol. Aspartate-semialdehyde dehydrogenase (EC 1.2.1.11), encoded by NP_416822.1 or NP_417891.1. Rhea 24284, 24285; KEGG R02291; MetaNetX MNXR96039.
- D-Cysteine + H2O => Hydrogen sulfide + Ammonium + Pyruvate in the cytosol. D-cysteine desulfhydrase (EC 4.4.1.15), encoded by NP_416429.4. Rhea 11268, 11269; KEGG R01874; MetaNetX MNXR96992.
- O-Acetyl-L-serine + Hydrogen sulfide => Acetate + L-Cysteine + H+ in the cytosol. Cysteine synthase (EC 2.5.1.47, 2.5.1.65), encoded by NP_416909.1 or NP_416916.1. Rhea 14829, 14830; KEGG R00897; MetaNetX MNXR97007.
- L-Cysteine + H2O => Hydrogen sulfide + Ammonium + Pyruvate in the cytosol. Cysteine Desulfhydrase (EC 4.4.1.1, 4.4.1.28, 4.4.1.8), encoded by NP_417481.1 or NP_418164.4. Rhea 24931, 24932; KEGG R00782; MetaNetX MNXR96994.
- 2-Oxoglutarate + L-Cysteine => L-Glutamate + Mercaptopyruvate in the cytosol. Cysteine transaminase (EC 2.6.1.1, 2.6.1.3), encoded by NP_415448.1. Rhea 17441, 17442; KEGG R00895, R00896; MetaNetX MNXR96990.
- 2-keto-4-methylthiobutyrate + L-Glutamate => 2-Oxoglutarate + L-Methionine in the cytosol. 2-keto-4-methylthiobutyrate transamination (EC 2.6.1.5, 2.6.1.57), encoded by NP_418478.1. Rhea 25796, 25797; KEGG R07396; MetaNetX MNXR95923.
- ATP + H2O + L-Methionine => S-Adenosyl-L-methionine + Phosphate + Diphosphate in the cytosol. Methionine adenosyltransferase (EC 2.5.1.6), encoded by NP_417417.1. Rhea 21080, 21081; KEGG R00177; MetaNetX MNXR101407.
- S-Adenosyl-L-methionine + H+ => S-Adenosylmethioninamine + CO2 in the cytosol. Adenosylmethionine decarboxylase (EC 4.1.1.50), encoded by NP_414662.1. Rhea 15981, 15982; KEGG R00178; MetaNetX MNXR95455.
- S-Adenosylmethioninamine + Putrescine => 5-Methylthioadenosine + H+ + Spermidine in the cytosol. Spermidine synthase (EC 2.5.1.16), encoded by NP_414663.1. Rhea 12721, 12722; KEGG R01920; MetaNetX MNXR95860.
- 5-Methylthioadenosine + H2O => 5-Methylthio-D-ribose + Adenine in the cytosol. Methylthioadenosine nucleosidase (EC 3.2.2.16, 3.2.2.9), encoded by NP_414701.1. Rhea 13617, 13618; KEGG R01401; MetaNetX MNXR101744.
- 5-Methylthio-D-ribose + ATP => 5-Methylthio-5-deoxy-D-ribose 1-phosphate + ADP + H+ in the cytosol. 5-methylthioribose kinase (EC 2.7.1.100), no gene assigned. Rhea 22312, 22313; KEGG R04143; MetaNetX MNXR101760.
- 5-Methylthio-5-deoxy-D-ribose 1-phosphate <=> 5-Methylthio-5-deoxy-D-ribulose 1-phosphate in the cytosol. 5-methylthioribose-1-phosphate isomerase (EC 5.3.1.23), no gene assigned. Rhea 19989, 19990; KEGG R04420; MetaNetX MNXR101759.
- S-Adenosyl-L-methionine + L-Homocysteine => S-Adenosyl-L-homocysteine + H+ + L-Methionine in the cytosol. Homocysteine S-methyltransferase (EC 2.1.1.10), encoded by NP_414624.1 or NP_414795.1. Rhea 21820, 21821; KEGG R00650; MetaNetX MNXR100577.
- S-Adenosyl-L-homocysteine + H2O => Adenine + S-Ribosyl-L-homocysteine in the cytosol. S-adenosylhomocysteine nucleosidase (EC 3.2.2.9), encoded by NP_414701.1. Rhea 17805, 17806; KEGG R00194; MetaNetX MNXR95625.
- S-Ribosyl-L-homocysteine => 4,5-dihydroxy-2,3-pentanedione + L-Homocysteine in the cytosol. S-ribosylhomocysteine cleavage enzyme (EC 4.4.1.21), encoded by NP_417172.1. Rhea 17753, 17754; KEGG R01291; MetaNetX MNXR104026.
- 5-Methyltetrahydrofolate + L-Homocysteine => H+ + L-Methionine + 5,6,7,8-Tetrahydrofolate in the cytosol. Methionine synthase (EC 2.1.1.13), encoded by NP_418273.1 or NP_418443.1. Rhea 11172, 11173; KEGG R00946; MetaNetX MNXR101481.
- H2O + L-Methionine => 2-Oxobutanoate + Methanethiol + Ammonium in the cytosol. Methionine g lyase (EC 4.4.1.11), encoded by NP_417835.1. Rhea 23800, 23801; KEGG R00654; MetaNetX MNXR101474.
- L-Cysteine + O-Succinyl-L-homoserine => L-Cystathionine + H+ + Succinate in the cytosol. O-succinylhomoserine lyase (L-cysteine) (EC 2.5.1.48), encoded by NP_418374.1. Rhea 20397, 20398; KEGG R03260; MetaNetX MNXR104380.
- L-Cystathionine + H2O => L-Homocysteine + Ammonium + Pyruvate in the cytosol. Cystathionine b-lyase (EC 4.4.1.8), encoded by NP_416139.1 or NP_417481.1. Rhea 13965, 13966; KEGG R01286; MetaNetX MNXR96469.
- L-Homoserine + NADP+ <=> L-Aspartate 4-semialdehyde + H+ + NADPH in the cytosol. Homoserine dehydrogenase (NADPH) (EC 1.1.1.3), encoded by NP_414543.1 or NP_418375.1. Rhea 15761, 15762; KEGG R01775; MetaNetX MNXR100734.
- L-Homoserine + Succinyl-CoA => CoA + O-Succinyl-L-homoserine in the cytosol. Homoserine O-succinyltransferase (EC 2.3.1.46), encoded by NP_418437.1. Rhea 22008, 22009; KEGG R01777; MetaNetX MNXR100741.
- L-Methionine Sulfoxide + Reduced thioredoxin => H2O + L-Methionine + Oxidized thioredoxin in the cytosol. L-methionine-S-oxide reductase (EC 1.8.4.13, 1.8.4.14), encoded by NP_415025.4 or NP_417077.1 or NP_418228.2 or (NP_417077.1 and NP_418007.3) or (NP_417077.1 and NP_418640.1) or (NP_418007.3 and NP_418228.2) or (NP_418228.2 and NP_418640.1). KEGG R02025; MetaNetX MNXR101484.
- L Methionine S oxide + Reduced thioredoxin => H2O + L-Methionine + Oxidized thioredoxin in the cytosol. L methionine S oxide reductase  trdrd (EC 1.8.4.13, 1.8.4.14), no gene assigned. KEGG R02025; MetaNetX MNXR101484.
- Acetyl-CoA + L-Serine <=> O-Acetyl-L-serine + CoA in the cytosol. Serine O-acetyltransferase (EC 2.3.1.30), encoded by NP_416562.1 or NP_418064.1. Rhea 24560, 24561; KEGG R00586; MetaNetX MNXR104275.
- O-Acetyl-L-serine + Thiosulfate => Acetate + S-Sulfo-L-cysteine in the cytosol. O-acetyl-L-serine sulfhydrylase (EC 2.5.1.47), encoded by NP_416916.1. Rhea 30891, 30892; KEGG R03132; MetaNetX MNXR95415.